Candidate Caenorhabditis elegans genes, from OCR of the figure and alias matching: glr-1, frpr-19, flp-14

Caption: Schematic of the reversal circuit downstream of FLP sensory neurons showing the expression of FRPR-19 and the potential source of FLP-14 peptides. A positive feedback via an excitatory FLP-14/FRPR-19 peptide signaling could contribute to the maintenance of a high responsiveness under a regime of repeated noxious stimuli. Presumably, a stimulus-dependent activation of the FLP-14/FRPR-19 positive feedback loop may counteract antagonistic habituation mechanisms. The place of action of these pro-habituation mechanisms is unknown. Additional FLP-14 sources are not ruled out by our data (not depicted).
Paper: Signaling via the FLP-14/FRPR-19 neuropeptide pathway sustains nociceptive response to repeated noxious stimuli in C. elegans. Filipe Marques, et al. PLoS Genet. 2021 Nov;17(11):e1009880. PMC8601619, F6
Pathway figure: The FLP-14/FRPR-19 signaling modulatory action in the circuit controlling reversal behavior
